Organism: Homo sapiens
Source: CollecTRI
Content: signed transcription factor to target gene interactions collected from curated and text-mined resources

Activated targets (7):
- BGLAP (bone gamma-carboxyglutamate protein): GEREDB; PMID 17488195
- FGF18 (fibroblast growth factor 18): ExTRI, NTNU curated (sign from the factor's usual mode); PMID 17488195
- INS (insulin): ExTRI, GEREDB, NTNU curated, TRRUST; PMID 19264802, 19805515, 21543335, 23856252, 23927931
- RUNX2 (RUNX family transcription factor 2): GEREDB; PMID 17488195
- MAFA (MAF bZIP transcription factor A): ExTRI, GEREDB, NTNU curated (sign from the factor's usual mode); PMID 19264802
- NEUROG3 (neurogenin 3): ExTRI, NTNU curated; PMID 21786021, 22820919
- SPP1 (secreted phosphoprotein 1): GEREDB; PMID 17488195

Repressed targets (1):
- PAX6 (paired box 6): GOA; PMID 19264802

Transcription factor: GLIS3 (GLIS family zinc finger 3)
